Sivelestat sodium (USAN)
KEGG drug D01918
Also called: Sivelestat sodium hydrate (JP18); Sivelestat sodium for injection (JP18); Elaspol (TN)

## Properties
- Formula: C20H21N2O7S. 4H2O. Na
- Exact mass: 528.1390
- Mol weight: 528.51

## Efficacy
- Anti-inflammatory disease, Elastase inhibitor

## Targets
- ELANE

## Classification
- Therapeutic category of drugs in Japan > 3  Agents affecting metabolism > 39  Other agents affecting metabolism > 399  Miscellaneous > 3999  Others
- Target-based classification of drugs > Peptidases and inhibitors > Serine peptidases > Chymotrypsin family > ELANE
- Drugs listed in the Japanese Pharmacopoeia > Chemicals
- New drug approvals in Japan [br08318.html] > Drugs with new active ingredients
- New drug approvals in the USA, Europe and Japan [br08328.html] > Approval dates by FDA, EMA and PMDA

## Comment
- Treatment of acute lung injury, Acute respiratory distress syndrome
- Therapeutic category: 3999
- Chemical structure group: DG01401
- Product (DG01401): D01918<JP>

## Cross-references
- CAS: 201677-61-4
- PubChem: 7848980
- LigandBox: D01918
- NIKKAJI: J1.606.661C
